TRIM34: pathway-derived functional interactions
Reactome functional interaction network. Organism: Homo sapiens.

TRIM34 is acted on by [expression control] STAT1, STAT2.